Caption: Model of neuronal ischemic preconditioning. Based on our observations that preconditioning elicits caspase cleavage and ROS generation, which are required for expression of protection and that this protection requires new protein synthesis, we propose the following pathway mediates protection. We hypothesize that the initial energetic stress put on cells generates ROS and activation of mitochondrial KATP channels. These events likely contribute to limited cytochrome c redistribution and caspase 3 activation. Cleaved caspases are likely held in check by preexisting proteins such as HSC 70. When these proteins are depleted, this results in the activation of a positive feedback cycle leading to increased production of HSPs and other neuroprotective proteins. Signal transduction cascades such as protein kinases of the MAPK family and PKC family as well as others, are likely critical components of this protective pathway. The upregulation of HSP 70 is able to block normally lethal exposure to subsequent injuries. Many of the kinases, proteases, chaperones and transcription factors in this pathway could be exploited for development of neurotherapeutics to recapitulate endogenous neuroprotection.
Paper: Killer proteases and little strokes—how the things that do not kill you make you stronger. Anne E O’Duffy, et al. J Cereb Blood Flow Metab. ;27(4):655-668. PMC2881558, Figure 3
Pathway figure: Neuronal ischemic preconditioning
